Pathway: dUMP biosynthesis
Organism: Erythrobacter litoralis (strain HTCC2594)

Class: Pyrimidine metabolism

Sub-pathway: dUMP from dCTP (dUTP route)
Step 1 of 2: dCTP deaminase, gene dcd (ELI_11475), UniProt Q2N7F4, EC 3.5.4.13
  dCTP + H2O + H(+) = dUTP + NH4(+) [RHEA:22680]
  Function: Catalyzes the deamination of dCTP to dUTP.
  Evidence for the pathway: by sequence model
